Cartilage matrix homeostasis is regulated dynamically by the TGFB signaling pathway
The Role of miRNAs in Cartilage Homeostasis. Yong Ping Li, et al. Curr Genomics. 2015 Dec;16(6):393-404. PMC4765526, F1

Cartilage matrix homeostasis is regulated dynamically by the TGF-β signaling pathway. The diagram shows the effect of miRNAs on the TGF-β signaling pathway. miR-199, and miR-26 target smad1 and miR-135 target smad5, and further promote the TGF-β Smad 2/3 pathway by suppressing the Smad 1/5/8 pathway from promoting an anabolic chondrocyte response. Similarly, miR-140, 145, 29 target Smad3 and then promote the TGF-β Smad 1/5/8 pathway by suppressing the Smad 2/3 pathway from promoting a degradative chondrocyte response. miR-146a regulates cartilage matrix homeostasis by targeting smad4. miR-483, and miR-337 influence cartilage matrix homeostasis via their effects on BMP7 and TGF-β2R, respectively. Conversely, miR-155 and miR-24 are negatively and positively regulated by TGF-β, respectively.

Candidate Homo sapiens genes, from OCR of the figure and alias matching: SMAD1, SMAD2, SMAD5, SMAD3, SMAD4
